contractile ring (Cytokinesis Contractile Ring)
Signalling relations curated in SPIKE. Organism: Homo sapiens.

- Complex with members: Myo-II, Actin